mmu-miR-466a-5p
Mus musculus, miRTarBase

Content: experimentally tested microRNA to target interactions; genes are those of the organism named

Weak evidence from HITS-CLIP, PMID 19536157 (4):
D630045J12Rik, Slc22a8, Slc39a14, Tacr1

Weak evidence from HITS-CLIP, PMID 21258322 (16):
- Arhgef9 (CDC42 guanine nucleotide exchange factor 9)
- Epas1 (endothelial PAS domain protein 1)
- Fam107a (family with sequence similarity 107, member A)
- Fsd1l (fibronectin type III and SPRY domain containing 1-like)
- Insig2 (insulin induced gene 2)
- Mylk4 (myosin light chain kinase family, member 4)
- Nbeal1 (neurobeachin like 1)
- Pstpip2 (proline-serine-threonine phosphatase-interacting protein 2)
- Rab3c (RAB3C, member RAS oncogene family)
- Rab9b (RAB9B, member RAS oncogene family)
- Sema6a (sema domain, transmembrane domain (TM), and cytoplasmic domain, (semaphorin) 6A)
- Sike1 (suppressor of IKBKE 1)
- Slc5a8 (solute carrier family 5 (iodide transporter), member 8)
- St18 (suppression of tumorigenicity 18)
- Vps33b (vacuolar protein sorting 33B)
- Zfp92 (zinc finger protein 92)

Weak evidence from HITS-CLIP, PMID 23142080 (8):
Fblim1, Calcr, Vdr, Zfhx3, Tmem245, Zfp931, Gnb4, Gm14326

Weak evidence from HITS-CLIP, PMID 23597149 (43):
Abcc9, Adra1b, Ap1ar, Asb7, Bcl2, Casp8, Cer1, Cnih3, Cox15, Dnaaf5, Egfl6, Enpp4, Fbrs, Flrt1, Gatc, Has2, Igf2, Iglon5, Il18r1, Lifr, Lin7a, Ly96, Mocs1, Mup18, Nsd3,
Nsun3, Oxtr, Rassf2, Rfx3, Rorb, Rpusd2, Runx1, Scd3, Sh2d2a, Ski, Slc6a6, Supt7l, Tacr2, Tmco1, Vps37a, Wdr46, Xrcc3, Znrf3

Weak evidence from HITS-CLIP, PMID 25083871 (71):
Ado, Akap10, Apba1, Aplnr, Appl1, Asah2, B4galt6, Bltp3b, Calcoco1, Ccdc85a, Ccpg1, Cd200r1, Cd28, Cdk7, Chrna1, Clca3a2, D630003M21Rik, Drp2, Eif2s1, Ell2, Entpd1, Gabpb2, Gcnt4, Gfod1, Gfpt1,
Gramd1c, Gstt3, Gtf2h2, Hecw1, Hif1an, Htr1f, Htt, Ints8, Klf8, Lrrc40, Mavs, Mrgpre, Nat8f2, Nat8f4, Neu1, Nqo2, Nxpe3, Onecut2, Pgm3, Plag1, Prkcd, Ptprr, Rabgap1, Rasa2, Rasal2,
Rassf5, Rgs8, Scn2a, Six4, Slc17a5, Slc60a2c, Smarca2, Steap2, Tbc1d24, Tbx22, Tmem170b, Tmem26, Trim12c, Tsc22d3, Txlnb, Ubn2, Wars2, Zeb2, Zfp157, Zfp26, Zfp518b
